Organism: Porphyromonas gingivalis (strain ATCC BAA-308 / W83)

Sub-pathway: CMP-3-deoxy-D-manno-octulosonate from 3-deoxy-D-manno-octulosonate and CTP
Step 1 of 1: 3-deoxy-manno-octulosonate cytidylyltransferase, gene kdsB (PG_1815), UniProt Q7MTW6, EC 2.7.7.38
  3-deoxy-alpha-D-manno-oct-2-ulosonate + CTP = CMP-3-deoxy-beta-D-manno-octulosonate + diphosphate [RHEA:23448]
  Location: Cytoplasm
  Evidence for the pathway: by sequence model

Pathway: CMP-3-deoxy-D-manno-octulosonate biosynthesis (nucleotide-sugar biosynthesis) in Porphyromonas gingivalis (strain ATCC BAA-308 / W83).
